MNXR129989: pyranose oxidase

Reaction: 2-Dehydro-L-arabinose + H2O2 = aldehydo-L-arabinose + O2
Not balanced or not checked.
Compounds:
- 2-Dehydro-L-arabinose (MNXM165893; sabiorkM:25684)
- H2O2 (MNXM732620; chebi:16240), H2O2, charge 0, SMILES [H]OO[H]
- aldehydo-L-arabinose (MNXM734859; chebi:6182), C5H10O5, charge 0, SMILES O=C[C@H](O)[C@@H](O)[C@@H](O)CO
- O2 (MNXM735438; chebi:15379), O2, charge 0, SMILES O=O
EC numbers: 1.1.3.10 (pyranose oxidase)

The same reaction in each source database:
- SABIO-RK 10731: O2 + L-Arabinose = H2O2 + 2-Dehydro-L-arabinose
